iYS1720: genome-scale metabolic model of Salmonella pan-reactome
A model in the BiGG Models knowledgebase.

The model has 3357 reactions, 2436 metabolites and 1706 genes. Metabolites by compartment: cytosol 1131, periplasm 820, extracellular space 485.

Subsystems (reactions, genes):
- Lipopolysaccharide biosynthesis: 537, 296
- Extracellular exchange: 472, 0
- Transport, Inner Membrane: 325, 197
- Transport, Outer Membrane Porin: 272, 12
- Glycerophospholipid Metabolism: 232, 23
- Cofactor and Prosthetic Group Biosynthesis: 184, 155
- Cell Envelope Biosynthesis: 153, 83
- Alternate Carbon Metabolism: 149, 118
- Inorganic Ion Transport and Metabolism: 135, 77
- Unassigned: 134, 132
- Nucleotide Salvage Pathway: 124, 55
- Lipopolysaccharide Biosynthesis / Recycling: 93, 47
- Oxidative Phosphorylation: 57, 88
- Transport, Outer Membrane: 51, 18
- Arginine and Proline Metabolism: 44, 39
- Membrane Lipid Metabolism: 41, 14
- Murein Recycling: 38, 28
- Purine and Pyrimidine Biosynthesis: 25, 22
- Glycolysis and Gluconeogenesis: 22, 31
- tRNA Charging: 22, 23
- Tyrosine Tryptophan and Phenylalanine Metabolism: 21, 26
- Murein Biosynthesis: 20, 14
- Threonine and Lysine Metabolism: 18, 19
- Valine Leucine and Isoleucine Metabolism: 15, 17
- Cysteine Metabolism: 15, 24
- Histidine Metabolism: 14, 15
- Glycine and Serine Metabolism: 14, 15
- Intracellular demand: 13, 0
- Methionine Metabolism: 12, 12
- Pyruvate Metabolism: 11, 36
- Citric Acid Cycle: 11, 25
- Alanine and Aspartate Metabolism: 11, 13
- Pentose Phosphate Pathway: 10, 12
- Nitrogen Metabolism: 9, 14
- Methylglyoxal Metabolism: 8, 8
- Anaplerotic Reactions: 8, 9
- 4 hydroxyphenylacetate catabolism: 8, 8
- Biomass and maintenance functions: 6, 2
- Folate Metabolism: 6, 7
- Glutamate Metabolism: 5, 6
- Glyoxylate Metabolism: 4, 6
- 1 2 Propanediol Catabolism: 4, 7
- aminophosphonate metabolism: 2, 2
- Exchange: 1, 0
- Translation: 1, 1

Biomass reaction Biomass equation from http://www.biomedcentral.com/1752-0509/3/38: 0.000188 Membrane 1,2-diacylglycerol mixture [periplasm] + 0.05 5-Methyltetrahydrofolate [cytosol] + 5e-05 Acetyl-CoA [cytosol] + 0.748399 L-Alanine [cytosol] + 0.001 AMP [cytosol] + 0.130805 L-Arginine [cytosol] + 0.272689 L-Asparagine [cytosol] + 0.374015 L-Aspartate [cytosol] + 59.9643 ATP [cytosol] + 1.4e-05 Membrane cardiolipin mixture [periplasm] + 6e-06 Coenzyme A [cytosol] + 0.000937 Core oligosaccharide lipid A [extracellular space] + 0.166895 CTP [cytosol] + 0.017197 L-Cysteine [cytosol] + 0.026137 DATP [cytosol] + 0.028567 DCTP [cytosol] + 0.028567 DGTP [cytosol] + 0.026137 DTTP [cytosol] + 1e-05 Flavin adenine dinucleotide oxidized [cytosol] + 0.200228 L-Glutamine [cytosol] + 0.256058 L-Glutamate [cytosol] + 1.49896 Glycine [cytosol] + 0.027476 Glycogen [cytosol] + 0.186332 GTP [cytosol] + 53.3039 H2O [cytosol] + 0.067143 L-Histidine [cytosol] + 0.087361 L-Isoleucine [cytosol] + 0.206491 L-Leucine [cytosol] + 0.311404 L-Lysine [cytosol] + 0.104726 L-Methionine [cytosol] + 0.00215 Nicotinamide adenine dinucleotide [cytosol] + 5e-05 Nicotinamide adenine dinucleotide - reduced [cytosol] + 0.00013 Nicotinamide adenine dinucleotide phosphate [cytosol] + 0.0004 Nicotinamide adenine dinucleotide phosphate - reduced [cytosol] + 4e-06 Membrane phosphatidate mixture [periplasm] + 0.001531 Membrane phosphatidylethanolamine mixture [periplasm] + 0.049404 Membrane murein mixture [periplasm] + 0.00042 Membrane phosphatidylglycerol mixture [periplasm] + 0.13874 L-Phenylalanine [cytosol] + 0.256971 L-Proline [cytosol] + 4e-06 Membrane phosphatidylserine mixture [periplasm] + 0.035 Putrescine [cytosol] + 0.317225 L-Serine [cytosol] + 0.007 Spermidine [cytosol] + 3e-06 Succinyl-CoA [cytosol] + 0.349831 L-Threonine [cytosol] + 0.087887 L-Tryptophan [cytosol] + 0.040246 L-Tyrosine [cytosol] + 0.003 UDPglucose [cytosol] + 0.154549 UTP [cytosol] + 0.284577 L-Valine [cytosol] => 59.81 ADP [cytosol] + 58.2669 H+ [cytosol] + 59.81 Phosphate [cytosol] + 0.771532 Diphosphate [cytosol]

Biomass reaction Biomass equation from http://www.biomedcentral.com/1752-0509/3/38 including metals from iAF1260 biomass function: 0.000188 Membrane 1,2-diacylglycerol mixture [periplasm] + 0.05 5-Methyltetrahydrofolate [cytosol] + 5e-05 Acetyl-CoA [cytosol] + 0.748399 L-Alanine [cytosol] + 0.001 AMP [cytosol] + 0.130805 L-Arginine [cytosol] + 0.272689 L-Asparagine [cytosol] + 0.374015 L-Aspartate [cytosol] + 59.9643 ATP [cytosol] + 0.004737 Calcium [cytosol] + 0.004737 Chloride [cytosol] + 1.4e-05 Membrane cardiolipin mixture [periplasm] + 6e-06 Coenzyme A [cytosol] + 0.003158 Co2+ [cytosol] + 0.000937 Core oligosaccharide lipid A [extracellular space] + 0.166895 CTP [cytosol] + 0.003158 Copper [cytosol] + 0.017197 L-Cysteine [cytosol] + 0.026137 DATP [cytosol] + 0.028567 DCTP [cytosol] + 0.028567 DGTP [cytosol] + 0.026137 DTTP [cytosol] + 1e-05 Flavin adenine dinucleotide oxidized [cytosol] + 0.007106 Fe2+ [cytosol] + 0.200228 L-Glutamine [cytosol] + 0.256058 L-Glutamate [cytosol] + 1.49896 Glycine [cytosol] + 0.027476 Glycogen [cytosol] + 0.186332 GTP [cytosol] + 53.3039 H2O [cytosol] + 0.067143 L-Histidine [cytosol] + 0.087361 L-Isoleucine [cytosol] + 0.1776 Potassium [cytosol] + 0.206491 L-Leucine [cytosol] + 0.311404 L-Lysine [cytosol] + 0.104726 L-Methionine [cytosol] + 0.007895 Magnesium [cytosol] + 0.003158 Manganese [cytosol] + 0.003158 Molybdate [cytosol] + 0.00215 Nicotinamide adenine dinucleotide [cytosol] + 5e-05 Nicotinamide adenine dinucleotide - reduced [cytosol] + 0.00013 Nicotinamide adenine dinucleotide phosphate [cytosol] + 0.0004 Nicotinamide adenine dinucleotide phosphate - reduced [cytosol] + 4e-06 Membrane phosphatidate mixture [periplasm] + 0.001531 Membrane phosphatidylethanolamine mixture [periplasm] + 0.049404 Membrane murein mixture [periplasm] + 0.00042 Membrane phosphatidylglycerol mixture [periplasm] + 0.13874 L-Phenylalanine [cytosol] + 0.256971 L-Proline [cytosol] + 4e-06 Membrane phosphatidylserine mixture [periplasm] + 0.035 Putrescine [cytosol] + 0.317225 L-Serine [cytosol] + 0.000223 Siroheme [cytosol] + 0.007 Spermidine [cytosol] + 3e-06 Succinyl-CoA [cytosol] + 0.349831 L-Threonine [cytosol] + 0.087887 L-Tryptophan [cytosol] + 0.040246 L-Tyrosine [cytosol] + 0.003 UDPglucose [cytosol] + 0.154549 UTP [cytosol] + 0.284577 L-Valine [cytosol] + 0.003158 Zinc [cytosol] => 59.81 ADP [cytosol] + 58.2669 H+ [cytosol] + 59.81 Phosphate [cytosol] + 0.771532 Diphosphate [cytosol]